Sweet Cherries as Anti-Cancer Agents: From Bioactive Compounds to Function
Sweet Cherries as Anti-Cancer Agents: From Bioactive Compounds to Function. Lara R. S. Fonseca, et al. Molecules. 2021 May;26(10):2941. PMC8156356, F2

Sweet cherries effects in modulating the intracellular signaling that governs cancer cell proliferation and apoptosis. Regardless of anthocyanins or proanthocyanins enrichment, sweet cherry extracts reduced cell proliferation and induced apoptosis with altered expression and/or activity of several molecular targets. However, extracts enriched in anthocyanins or proanthocyanins can influence specific molecular targets (see text for details). Overall, mechanistically, the phosphoinositide 3-kinase (PI3K) pathway was inhibited with the mechanistic target of rapamycin (mTOR) and AKT as targets. Cytokine receptors signaling could also be influenced by sweet cherry extract, namely by the modulation of signal transducer and activator of transcription (STAT) 3 and nuclear factor kappa-light-chain-enhancer of activated B cells (NF-κB or RelA/p50). In the mitogen-activated protein kinase (MAPK) pathway, altered activity of p38-MAPK, extracellular signal-regulated kinase (ERK) 1/2, and c-Jun N-terminal kinase (JNK) was reported. Concerning apoptosis, the sweet cherry extract enriched in anthocyanins influenced both the extrinsic (caspase-8) and intrinsic (B-cell lymphoma 2-associated X protein (Bax), apoptosis-inducing factor (AIF), cytochrome c release, caspase-9) pathways, culminating in the activation of caspase-3. Whole sweet cherry extract or extract enriched in proanthocyanins activated only the intrinsic pathway (Bax, AIF, caspase-9 and -3, and cytochrome c release). Green and red arrows mean up- and down-regulation of expression and/or activity, respectively. Legend: FADD, Fas-associated protein with death domain; FasL, Fas ligand; FasR, Fas receptor; IκBα, nuclear factor of kappa light polypeptide gene enhancer in B-cells inhibitor, α; IKK, IκB kinase; JAK, Janus Kinase; RAP, Ras proximate; RTK, Receptor tyrosine kinase; TFs, Transcription factors.

Possible Homo sapiens genes, matched automatically to the figure's text: MTOR, STAT3, RELA, FADD, BAX
